CXADR (coxsackie virus and adenovirus receptor)
Signalling relations curated in SPIKE. Organism: Homo sapiens.

Interacts with: EWSR1 (IP) [PMID 16189514, 16713569]